MS4A3
Organism: Homo sapiens
Identifier: Q96HJ5
Protein name: Membrane-spanning 4-domains subfamily A member 3

Regulation collected from pathway and interaction resources:
CDK2 (Cyclin-dependent kinase 2) acts on MS4A3 [PhosphoPoint, SPIKE; PMID 16189514]
Binding partners, no direction known: CDKN3 [HPRD, Lit-BM-17; PMID 11781350]; SLC22A14 [HuRI, IntAct; PMID 32296183]; TEX264 [HuRI, IntAct; PMID 32296183]

Intercellular roles and location: intracellular, transmembrane